Pathway figure: Analysis of DEGs involved in polyamine biosynthesis and metabolism under osmotic stress
Paper: Transcriptome Analysis of Native Kentucky Bluegrass (Poa pratensis L.) in Response to Osmotic Stress. Jinjing Cheng, et al. Plants (Basel). 2023 Dec;12(23). PMC10708062, F5

Caption: Analysis of DEGs involved in polyamine biosynthesis and metabolism under osmotic stress. The color spectrum ranging from yellow to red represents log2FC values from low to high, |Log2FC| ≥ 1. The dashed lines represent source, the dashed boxes represent pathway, the solid lines represent synthesis
